MNXR130081: aldose reductase

Reaction: H(+) (MNXM1) + 1-naphthaldehyde (MNXM6043) + NADPH (MNXM738702) = NADP(+) (MNXM5) + (1-naphthyl)methanol (MNXM6494)
Mass and charge balanced.
EC numbers: 1.1.1.21 (aldose reductase)

The same reaction in each source database:
- SABIO-RK 10829: H+ + NADPH + 1-Naphthaldehyde = NADP+ + 1-Hydroxymethylnaphthalene
